Ermap (MGI:MGI:1349816)
Organism: Mus musculus
Type: Gene Ontology causal activity model

Other statements:
- Ermap (located in cytoplasm) [PMID 10721728]
- Ermap (located in cytoplasmic vesicle) [PMID 10721728]
- Ermap (located in plasma membrane) [PMID 11549310]